Type: chemical
Organism: Homo sapiens

Targets:
1. [this chemical] down-regulates the activity of CHRM1 by chemical inhibition. PMID 22243489
2. [this chemical] down-regulates the activity of CHRM2 by chemical inhibition. PMID 22243489
3. [this chemical] down-regulates the activity of CHRM3 by chemical inhibition. PMID 22243489

Regulator: oxybutynin
Identifier: CHEBI:7856